Pathway: AMP biosynthesis via de novo pathway
Organism: Beijerinckia indica subsp. indica (strain ATCC 9039 / DSM 1715 / NCIMB 8712)

Class: Purine metabolism

Sub-pathway: AMP from IMP
Step 1 of 2: Adenylosuccinate synthetase, gene purA (Bind_0262), UniProt B2ICM9, EC 6.3.4.4
  IMP + L-aspartate + GTP = N(6)-(1,2-dicarboxyethyl)-AMP + GDP + phosphate + 2 H(+) [RHEA:15753]
  Cofactors: Mg(2+)
  Location: Cytoplasm
  Function: Plays an important role in the de novo pathway of purine nucleotide biosynthesis. Catalyzes the first committed step in the biosynthesis of AMP from IMP.
  Evidence for the pathway: by sequence model
